cinnamaldehyde
Rattus norvegicus, Comparative Toxicogenomics Database, MeSH C012843

Cinnamaldehyde results in decreased phosphorylation of protein:
- Chuk, Ikbkb, Map3k14, Mapk1, Mapk3, Mapk14 (PMID 17486422)

Cinnamaldehyde results in decreased expression of protein:
- Nfkb1, Nos2, Ptgs2, Rac1, Rela (PMID 17486422)

Cinnamaldehyde results in decreased activity of protein:
- Cat (PMID 17076691)

Cinnamaldehyde results in increased activity of protein:
- Trpa1 (PMID 20720158)

Cinnamaldehyde results in increased expression of mRNA:
- Trpv1 (PMID 20390747)

Interactions in context:
- cinnamaldehyde inhibits the reaction [Glucose results in increased expression of ACTA2 protein] (PMID 20060012)
- cinnamaldehyde inhibits the reaction [Trinitrobenzenesulfonic Acid results in increased expression of AGER protein] (PMID 33522063)
- cinnamaldehyde inhibits the reaction [Testosterone results in decreased expression of BAX mRNA] (PMID 32628957)
- cinnamaldehyde inhibits the reaction [Testosterone results in increased expression of BCL2 mRNA] (PMID 32628957)
- cinnamaldehyde inhibits the reaction [Cisplatin results in decreased activity of CAT protein] (PMID 23959918)
- cinnamaldehyde inhibits the reaction [Testosterone results in increased expression of CCND1 protein] (PMID 32628957)
- cinnamaldehyde inhibits the reaction [Glucose results in increased expression of FN1 protein] (PMID 20060012)
- cinnamaldehyde inhibits the reaction [Trinitrobenzenesulfonic Acid results in increased expression of ICAM1 protein] (PMID 33522063)
- cinnamaldehyde inhibits the reaction [IL1B protein results in increased abundance of Dinoprostone] (PMID 16624280)
- cinnamaldehyde inhibits the reaction [IL1B protein results in increased activity of PTGS2 protein] (PMID 16624280)
- cinnamaldehyde inhibits the reaction [Testosterone results in increased expression of IL1B protein] (PMID 32628957)
- cinnamaldehyde inhibits the reaction [Testosterone results in increased expression of IL6 protein] (PMID 32628957)
- cinnamaldehyde inhibits the reaction [Trinitrobenzenesulfonic Acid results in increased expression of IL6 protein] (PMID 33522063)
- cinnamaldehyde inhibits the reaction [Testosterone results in increased expression of JAK1 protein] (PMID 32628957)
- cinnamaldehyde inhibits the reaction [Trinitrobenzenesulfonic Acid results in increased phosphorylation of JAK2 protein] (PMID 33522063)
- cinnamaldehyde inhibits the reaction [Glucose results in increased phosphorylation of MAPK1 protein] (PMID 20060012)
- cinnamaldehyde inhibits the reaction [Glucose results in increased phosphorylation of MAPK3 protein] (PMID 20060012)
- cinnamaldehyde inhibits the reaction [Trinitrobenzenesulfonic Acid results in increased activity of MPO protein] (PMID 33522063)
- cinnamaldehyde inhibits the reaction [Streptozocin results in increased expression of PCK1 mRNA] (PMID 20363216)
- cinnamaldehyde inhibits the reaction [Streptozocin results in decreased expression of PKLR mRNA] (PMID 20363216)
- [PTGR1 protein co-treated with NADP] affects the reduction of cinnamaldehyde (PMID 11524419)
- cinnamaldehyde inhibits the reaction [[Dietary Fats co-treated with Streptozocin] results in increased secretion of RBP4 protein] (PMID 19080170)
- cinnamaldehyde inhibits the reaction [Testosterone results in increased expression of RELA protein] (PMID 32628957)
- cinnamaldehyde inhibits the reaction [[Dietary Fats co-treated with Streptozocin] results in decreased expression of SLC2A4 protein] (PMID 19080170)
- cinnamaldehyde inhibits the reaction [Streptozocin affects the localization of SLC2A4 protein] (PMID 20363216)
- cinnamaldehyde inhibits the reaction [Trinitrobenzenesulfonic Acid results in decreased expression of SOCS3 protein] (PMID 33522063)
- cinnamaldehyde inhibits the reaction [Testosterone results in increased expression of STAT3 protein modified form] (PMID 32628957)
- cinnamaldehyde inhibits the reaction [Trinitrobenzenesulfonic Acid results in increased phosphorylation of STAT3 protein] (PMID 33522063)
- cinnamaldehyde inhibits the reaction [Testosterone results in increased expression of TNF protein] (PMID 32628957)
- cinnamaldehyde inhibits the reaction [Trinitrobenzenesulfonic Acid results in increased expression of TNF protein] (PMID 33522063)
- cinnamaldehyde inhibits the reaction [Testosterone results in increased activity of XDH protein modified form] (PMID 32628957)

Effects on cell and tissue processes:
- cinnamaldehyde inhibits the reaction [Testosterone results in increased glutathione metabolic process], in Prostate (PMID 32628957)
- cinnamaldehyde inhibits the reaction [[Testosterone results in increased glutathione metabolic process] which results in decreased abundance of Glutathione], in Prostate (PMID 32628957)
- cinnamaldehyde inhibits the reaction [[Trinitrobenzenesulfonic Acid affects glutathione metabolic process] which results in decreased abundance of Glutathione], in Colon (PMID 33522063)
- cinnamaldehyde inhibits the reaction [Trinitrobenzenesulfonic Acid results in increased inflammatory response], in Colon (PMID 33522063)
- cinnamaldehyde inhibits the reaction [Testosterone results in increased lipid oxidation], in Prostate (PMID 32628957)
- cinnamaldehyde inhibits the reaction [[Testosterone results in increased lipid oxidation] which results in increased abundance of Malondialdehyde], in Prostate (PMID 32628957)
- cinnamaldehyde inhibits the reaction [Trinitrobenzenesulfonic Acid results in increased necrotic cell death], in Colon (PMID 33522063)
- cinnamaldehyde inhibits the reaction [Testosterone results in increased negative regulation of superoxide dismutase activity], in Prostate (PMID 32628957)
- cinnamaldehyde inhibits the reaction [[Trinitrobenzenesulfonic Acid affects nitric oxide metabolic process] which results in increased abundance of Nitric Oxide], in Colon (PMID 33522063)
- cinnamaldehyde inhibits the reaction [Testosterone results in increased positive regulation of cellular extravasation], in Prostate, Leukocytes (PMID 32628957)
- cinnamaldehyde results in increased positive regulation of cytosolic calcium ion concentration, in HEK293 Cells (PMID 27735854)
- cinnamaldehyde inhibits the reaction [Testosterone results in increased positive regulation of organ growth], in Prostate (PMID 32628957)
- cinnamaldehyde inhibits the reaction [Trinitrobenzenesulfonic Acid results in decreased superoxide dismutase activity], in Colon (PMID 33522063)
- cinnamaldehyde inhibits the reaction [Testosterone results in increased urate biosynthetic process], in Serum (PMID 32628957)
